# Synaptotagmin-9 (gene SYT9, UniProt Q86SS6, HMDBP08035, locus 11p15.4); also called Synaptotagmin IX, SytIX

Organism: Homo sapiens
Location: Cytoplasmic vesicle; Single-pass membrane protein; secretory vesicle; synaptic vesicle membrane
General function: Involved in transporter activity
Specific function: May be involved in Ca(2+)-dependent exocytosis of secretory vesicles through Ca(2+) and phospholipid binding to the C2 domain or may serve as Ca(2+) sensors in the process of vesicular trafficking and exocytosis
Domains: C2 (PF00168)

## Associated metabolites
Calcium

## Gene Ontology
Component: cell part; organelle; membrane; vesicle; cytoplasmic vesicle; cytoplasmic membrane-bounded vesicle; coated vesicle; clathrin-coated vesicle; synaptic vesicle
Function: transporter activity
Process: establishment of localization; transport

## References
PMID 15489334, PMID 16959974